MNXR187948: adenosylcobinamide-GDP ribazoletransferase

Reaction: adenosylcob(III)inamide-GDP + phenyl 5-phospho-alpha-D-ribofuranoside = GMP + H(+) + phenyl-Cobeta-adenosylcobamide 5'-phosphate
Mass and charge balanced.
EC numbers: 2.7.8.26 (adenosylcobinamide-GDP ribazoletransferase)

The same reaction in each source database:
- MetaCyc RXN-19296: adenosylcobinamide-GDP + phenyl ribotide phosphate => phenyl-Cobeta-adenosylcobamide 5'-phosphate + GMP + H+
- ModelSEED rxn48351: Adenosylcobinamide-GDP + Phenyl 5-phospho-alpha-D-ribofuranoside = H+ + GMP + phenyl cobamide 5'-phosphate
